MNXR199963: 2,3-dihydroxybenzoate--[aryl-carrier protein] ligase

Reaction: diphosphate (MNXM11) + 2,3-dihydroxybenzoyl-[MxcF aryl-carrier protein] (MNXM1562606) + AMP (MNXM728294) = a holo-[MxcF aryl-carrier protein] (MNXM1563000) + ATP (MNXM3) + 2,3-dihydroxybenzoate (MNXM455)
Mass and charge balanced.
EC numbers: 6.2.1.71 (2,3-dihydroxybenzoate--[aryl-carrier protein] ligase)

The same reaction in each source database:
- MetaCyc RXN-23311: 2,3-dihydroxybenzoate + a holo-[MxcF aryl-carrier protein] + ATP => 2,3-dihydroxybenzoyl-[MxcF aryl-carrier protein] + AMP + diphosphate
